Data on one enzyme class from the literature (BRENDA) (part 8 of 16)
Reaction: endonucleolytic cleavage of RNA, removing 5'-extranucleotides from tRNA precursor

kcat:
- KM-values for pre-tRNATyr, mutant enzymes; Saccharomyces cerevisiae [Xiao 2005]
- native RNase P turnover at steady state is limited by product release; Saccharomyces cerevisiae [Lai 2010a]
- 0.000011 s-1 for human pre-tRNATyr (pH 8.0, 37°C, 20 mM Mg2+); Bacillus subtilis [Ando 2003]
- 0.00002 s-1 for human pre-tRNATyr (pH 8.0, 37°C, 20 mM Mg2+); Escherichia coli [Ando 2003]
- 0.00004 s-1 for human pre-tRNATyr (pH 8.0, 37°C, 40 mM Mg2+); Escherichia coli [Ando 2003]
- 0.000056 s-1 for human pre-tRNATyr (pH 8.0, 37°C, 40 mM Mg2+); Bacillus subtilis [Ando 2003]
- 0.0005 s-1 for tRNAPhe (G+1) precursor (37°C, substrate substituted with phosphothionate from GMPaS); Spinacia oleracea [Thomas 2000a]
- 0.003 s-1 for tRNAPhe (G+1) precursor (37°C); Spinacia oleracea [Thomas 2000a]
- 0.0063 s-1 for ptRNATyr (from Escherichia coli, enzyme substrate Rnase P RNA); Pyrococcus furiosus [Tsai 2006]
- 0.009 s-1 for pre-tRNATyr (wild-type enzyme, pH not specified in the publication, 65°C); Pyrococcus horikoshii [Hara 2011]
- 0.01 s-1 for ptRNATyr (enzyme subunit RNase P RNA + RNase P protein 21 + RNase P protein 29); Pyrococcus furiosus [Tsai 2006]
- 0.0143 s-1 for pMini3pbUG (37°C, pH not specified in the publication); Thermotoga maritima [Madrigal-Carrillo 2019]
- 0.02 s-1 for pre-tRNAAsp (catalyzed by RNase P RNA); Bacillus subtilis [Puttaraju 1995]
- 0.03 s-1 for pre-tRNA-Asp (25°C, pH 7.8); Arabidopsis thaliana [Howard 2015]
- 0.04 s-1 for human pre-tRNATyr (pH 7.6, 37°C); Escherichia coli [Ando 2002]
- 0.06 s-1 for pre-tRNA-Cys (25°C, pH 7.8); Arabidopsis thaliana [Howard 2015]
- 0.07 s-1 for pre-tRNA (absence of spiramycin); Escherichia coli [Toumpeki 2008]
- 0.077 s-1 for pre-tRNA-Tyr (pre-tRNA-Tyr without the 3'-UUUUU trailer, at 20°C, pH 8.0, in 10 mM HEPES buffer with 10 mM MgCl2 and 100 mM KCl); Saccharomyces cerevisiae [Hsieh 2009a]
- 0.08 s-1 for pre-tRNA-Tyr (pre-tRNA-Tyr with the 3'-UUUUU trailer, at 20°C, pH 8.0, in 10 mM HEPES buffer with 10 mM MgCl2 and 100 mM KCl); Saccharomyces cerevisiae [Hsieh 2009a]
- 0.09 s-1 for pre-tRNAAsp (catalyzed by circular RNnase P RNA); Bacillus subtilis [Puttaraju 1995]
- 0.107 s-1 for pre-tRNATyr (from E. coli, RNase P RNA); Prochlorothrix hollandica [Fingerhut 1998]
- 0.137 s-1 for tRNATyr precursor (pH 7, 50°C); Thermotoga maritima [Paul 2001b]
- 0.14 s-1 for tRNATyr precursor (pH 7.5, 50°C, enzyme RNA subunit); Thermotoga maritima [Paul 2001a]
- 0.1583 s-1 for ptRNATyr (from Escherichia coli, enzyme subunit RNase P RNA + Pop5 + RNase P protein 30 + RNase P protein 21 + RNase P protein 29); Pyrococcus furiosus [Tsai 2006]
- 0.17 s-1 for pre-tRNATyr (37°C, pH 7.5, in the absence of L7Ae); Methanococcus maripaludis [Cho 2010]
- 0.18 s-1 for pre-tRNA (presence of spiramycin); Escherichia coli [Toumpeki 2008]
- 0.1917 s-1 for ptRNATyr (from Escherichia coli, emzyme subunit RNase P RNA + Pop5 + RNase P protein 30); Pyrococcus furiosus [Tsai 2006]
- 0.57 s-1 for tRNA precursor (pH 8.0, 50°C, in presence of 50 mM ammonium acetate and 30 mM MgCl2); Methanothermobacter thermautotrophicus [Andrews 2001]
- 0.88 s-1 for tRNA precursor (pH 8.0, 65°C, in presence of 800 mM ammonium acetate and 5 mM MgCl2); Methanocaldococcus jannaschii [Andrews 2001]
- 1.05 s-1 for pre-tRNATyr (37°C, pH 7.5, in the presence of L7Ae); Methanococcus maripaludis [Cho 2010]
- 1.3 s-1 for pre-tRNATyr; Saccharomyces cerevisiae [Xiao 2002]
- 1.3 s-1 for tRNA precursor (nuclear enzyme form); Saccharomyces cerevisiae [Xiao 2001]
- 6 s-1 for tRNA precursor (enzyme RNA moiety, pH 7.0); Bacillus subtilis [Xiao 2002]

kcat/KM:
- a native precursor form of yeast RNase P (RNase P RNA + 7 RNase P proteins, without POP3/RPP38 and Rpr2p/RPP21) displays an identical steady-state rate as the mature form (RNase P RNA + 9 RNase P proteins); Saccharomyces cerevisiae [Lai 2010a]
- 0.83 mM-1 s-1 for pre-tRNAPhe (recombinant mutant R89A/U52C, pH 7.5, 37°C); Thermotoga maritima [Reiter 2012]
- 1 mM-1 s-1 for pre-tRNAPhe (recombinant mutant F17A/U52C, pH 7.5, 37°C); Thermotoga maritima [Reiter 2012]
- 10 mM-1 s-1 for pre-tRNA-Asp (25°C, pH 7.8); Arabidopsis thaliana [Howard 2015]
- 10 mM-1 s-1 for pre-tRNAPhe (recombinant mutant R89A, pH 7.5, 37°C); Thermotoga maritima [Reiter 2012]
- 120 mM-1 s-1 for pre-tRNAPhe (recombinant mutant R60A, pH 7.5, 37°C); Thermotoga maritima [Reiter 2012]
- 13 mM-1 s-1 for pre-tRNAPhe (recombinant mutant U52C, pH 7.5, 37°C); Thermotoga maritima [Reiter 2012]
- 170 mM-1 s-1 for pre-tRNAPhe (recombinant mutant K62A, pH 7.5, 37°C); Thermotoga maritima [Reiter 2012]
- 180 mM-1 s-1 for pre-tRNAPhe (recombinant wild-type enzyme, pH 7.5, 37°C); Thermotoga maritima [Reiter 2012]
- 181.7 mM-1 s-1 for pre-tRNAPhe (recombinant mutant K56A, pH 7.5, 37°C); Thermotoga maritima [Reiter 2012]
- 198.3 mM-1 s-1 for pre-tRNAPhe (recombinant mutant R59A, pH 7.5, 37°C); Thermotoga maritima [Reiter 2012]
- 23860 mM-1 s-1 for pre-tRNATyr (37°C, pH 7.5, in the presence of L7Ae); Methanococcus maripaludis [Cho 2010]
- 261.7 mM-1 s-1 for pre-tRNAPhe (recombinant mutant R65A, pH 7.5, 37°C); Thermotoga maritima [Reiter 2012]
- 28.3 mM-1 s-1 for pre-tRNAPhe (recombinant mutant F21A, pH 7.5, 37°C); Thermotoga maritima [Reiter 2012]
- 40 mM-1 s-1 for pre-tRNAPhe (recombinant mutant K53A, pH 7.5, 37°C); Thermotoga maritima [Reiter 2012]
- 44.2 mM-1 s-1 for pre-tRNAPhe (recombinant mutant K90A, pH 7.5, 37°C); Thermotoga maritima [Reiter 2012]
- 54.2 mM-1 s-1 for pre-tRNAPhe (recombinant mutant R15A, pH 7.5, 37°C); Thermotoga maritima [Reiter 2012]
- 65 mM-1 s-1 for pre-tRNAPhe (recombinant mutant R14A, pH 7.5, 37°C); Thermotoga maritima [Reiter 2012]
- 65.4 mM-1 s-1 for pre-tRNATyr (37°C, pH 7.5, in the absence of L7Ae); Methanococcus maripaludis [Cho 2010]
- 66.7 mM-1 s-1 for pre-tRNAPhe (recombinant mutant K52A, pH 7.5, 37°C); Thermotoga maritima [Reiter 2012]
- 70 mM-1 s-1 for pre-tRNAPhe (recombinant mutant K51A, pH 7.5, 37°C); Thermotoga maritima [Reiter 2012]
- 8.3 mM-1 s-1 for pre-tRNAPhe (recombinant mutant F17A, pH 7.5, 37°C); Thermotoga maritima [Reiter 2012]
- 98 mM-1 s-1 for pre-tRNA-Cys (25°C, pH 7.8); Arabidopsis thaliana [Howard 2015]

Specific activity:
- 0.00703 µmol/min/mg; Rattus norvegicus [Jayanthi 1992]

Function:
- Arabidopsis thaliana PRORP1 can replace the bacterial ribonucleoprotein RNase P in Escherichia coli cells; Arabidopsis thaliana [Gobert 2010]
- Arabidopsis thaliana contains a protein only form of RNase P, modeling of PRORP-tRNA interaction; Arabidopsis thaliana [Howard 2013]
- RNas P RNA solution structure determination using small angle X-ray scattering and selective 29-hydroxyl acylation analyzed by primer extension, SHAPE, analysis, generation of all-atom RNA models, overview. Ab initio modeling fails to define unique scattering envelopes; Escherichia coli, Geobacillus stearothermophilus, Agrobacterium tumefaciens [Kazantsev 2011]
- RNase P-mediated inhibition of gene expression represents a novel and promising nucleic acid-based gene interference strategy for specific inhibition of target mRNA, overview; Escherichia coli [Bai 2012]
- all existing bacterial versions of the rnpA sequence might retain the elements required for functional interaction with the RNase P RNA. But the similarity of the heterologue to the endogenous version does not predict the fitness costs of the replacement; Escherichia coli [Turrini 2012]
- in bacteria, RNase P is composed of a catalytic RNA and a protein subunit (P protein) necessary for function in vivo. The P protein enhances pre-tRNA affinity, selectivity, and cleavage efficiency, as well as modulates the cation requirement for RNase P function. The two residues R60 and R62 in the most highly conserved region of the P protein, the RNR motif formed by residues R60-R68, stabilize PRNA complexes with both P protein and pre-tRNA, overview. The RNR motif enhances a metal-stabilized conformational change in RNase P that accompanies substrate binding and is essential for efficient catalysis; Bacillus subtilis [Koutmou 2011]
- in bacteria, RNase P is composed of a catalytic RNA, PRNA, and a protein subunit, P protein, necessary for function in vivo. The P protein enhances pre-tRNA affinity, selectivity, and cleavage efficiency, as well as modulates the cation requirement for RNase P function. The RNR motif enhances a metal-stabilized conformational change in RNase P that accompanies substrate binding and is essential for efficient catalysis; Bacillus subtilis [Koutmou 2011]
- in bacteria, the enzyme is a ribonucleoprotein composed of two essential subunits: a catalytic RNA subunit (P RNA, 350-400 nt) and a single small protein cofactor, P protein, secondary structure and tertiary interactions, overview. The RNA subunit of bacterial RNase P is an efficient catalyst in vitro in the absence of its single protein cofactor, while the protein cofactor is essential for RNase P function in vivo, affecting the structure, function, and kinetics of the holoenzyme under physiological salt conditions. In vitro, the protein subunit is dispensable, but its absence has to be compensated for by increased mono- and particularly divalent cations in order to achieve effi cient RNA-alone catalysis; Escherichia coli [Goessringer 2012]
- in bacteria, the enzyme is a ribonucleoprotein composed of two essential subunits: a catalytic RNA subunit and a single small protein cofactor, P protein, secondary structure and tertiary interactions, overview. The RNA subunit of bacterial RNase P is an efficient catalyst in vitro in the absence of its single protein cofactor, while the protein cofactor is essential for RNase P function in vivo, affecting the structure, function, and kinetics of the holoenzyme under physiological salt conditions. In vitro, the protein subunit is dispensable, but its absence has to be compensated for by increased mono- and particularly divalent cations in order to achieve efficient RNA-alone catalysis; Bacillus subtilis, Aquifex aeolicus [Goessringer 2012]
- in plants, the protein Pop1p is associated with MRP RNAs, i.e. mitochondrial RNA processing RNAs which cleave the large rRNA precursor at the A3 site, and with the catalytic subunit of enzyme RNase P, either separately or in a single large complex. Pop1p-specific antibodies precipitate RNase P activity from wheat extracts. The eukaryotic RNase P consensus sequence with CR II and CR III that are signature elements specific for RNase P RNA; Triticum aestivum [Krehan 2012]
- in plants, the protein Pop1p is associated with MRP RNAs, i.e. mitochondrial RNA processing RNAs which cleave the large rRNA precursor at the A3 site, and with the catalytic subunit of enzyme RNase P, either separately or in a single large complex. The eukaryotic RNase P consensus sequence with CR II and CR III that are signature elements specific for RNase P RNA; Arabidopsis thaliana [Krehan 2012]
- modeling of RNP-based RNase P; Bacillus subtilis, Homo sapiens, Saccharomyces cerevisiae, Trypanosoma brucei, Thermotoga maritima [Howard 2013]
- structure-function analysis of proteinaceous RNase P, i.e. the enzyme consisting of only a protein part without catalytic RNA. The anticodon domain of transfer RNA is dispensable, whereas individual residues in D and TpsiC loops are essential for enzyme function, enzyme/transfer RNA interaction, mode of action of the proteinaceous enzyme, overview. Transfer RNA recognition by the proteinaceous PRORP enzyme is similar to that by ribonucleoprotein RNase P enzyme; Arabidopsis thaliana [Gobert 2013]
- the Pyrobaculum sp. RNase P RNA is about 50% smaller compared to other archaeal RNase Ps; Pyrobaculum sp. [McClain 2010b]
- the catalytic RNP has an H1 RNA moiety associated with ten distinct protein subunits. Five out of eight of these protein subunits, Rpp20, Rpp21, Rpp25, Rpp29, and Pop5, prepared in refolded recombinant forms, bind to H1 RNA in vitro. Rpp20 and Rpp25 bind jointly to H1 RNA, even though each protein can interact independently with this transcript. Nuclease footprinting analysis reveals that Rpp20 and Rpp25 recognize overlapping regions in the P2 and P3 domains of H1 RNA. Rpp21 and Rpp29, which are sufficient for reconstitution of the endonucleolytic activity, bind to separate regions in the catalytic domain of H1 RNA, subunit binding site analysis on H1 RNA, overview; Homo sapiens [Reiner 2011]
- the enzyme is a ribonlucleoprotein, the RNAsubunit, termed P RNA, contains the active site, whereas the smaller protein subunit is required for optimal molecular recognition and catalysis in vitro and is essential in vivo; Escherichia coli [Yandek 2013]
- the enzyme is a ribonucleoprotein consisting of one protein and one RNA subunit, referred to as C5 and RNase P RNA, respectively. The RNase P RNA is composed of domains that have different functions, the structural architecture of the -1/+73 plays a significant role where a C-1/G+73 pair has the most dramatic effect on kobs; Escherichia coli [Wu 2012]
- the enzyme is composed of RNA and five proteins (UniProtIDs: O59425, O59150, O59543, and O59248), the proteins assists the RNA part in attaining a functionally active conformation via a distinct mode of binding. Three archaeal proteins, PhoPop5, PhoRpp29, and PhoRpp30, are capable of promoting both, RNA annealing and displacement activities. They function as RNA chaperones or RNA annealers, fluorescence spectrometric analysis, overview. Protein PhoRpp21 shows low activity as annealer, and proein PhoRpp38 is inactive in annealing and strand displacement; Pyrococcus horikoshii [Ishihara 2012]
- the enzyme is composed of two proteins, which localize to the nucleus and the mitochondrion, respectively, and have RNase P activity each on their own. The proteins PRORP1 and PRORP2 are the sole forms of RNase P in trypanosomatids; Trypanosoma brucei [Taschner 2012]
- the metal-dependent conformational change re-organizes the bound substrate in the active site to form a catalytically competent RNase P-pre-tRNA complex; Bacillus subtilis [Hsieh 2010]
- the organellar RNase P RNAs are expressed in vivo, however under in vitro conditions, catalysis of pre-tRNA cleavage is not observed even when associated with the nuclear encoded bacterial-like protein. Modeling of PRORP-tRNA interaction and RNP-based RNase P; Ostreococcus tauri [Howard 2013]
- the secondary structure of RNase P RNA is reexamined using stringent comparative tools to arrive at phylogenetically supported model. The model structure shows an essentially flat disk with 16 tightly packed helices and a conserved face suitable for the binding of pre-tRNA. The low resolution model derived from small-angle X-ray scattering and the comparative 3-D model have similar overall shapes. The 3-D model provides a framework for a better understanding of structure-function relationships of this multifaceted primordial ribozyme; Pyrococcus horikoshii [Zwieb 2011]
- the two protein subunits StPop5 and StRpp25 are associated with with floral bud enzyme activity but not with leaf enzyme activity; Solanum tuberosum [Singh 2013]
- wild-type and mutant enzyme structure-function analysis, overview. RNA U52 and two bacterially conserved protein residues, F17 and R89, are essential for efficient Thermotoga maritima enzyme activity. The U52 nucleotide binds a metal ion at the active site, whereas F17 and R89 are positioned over 20 A from the cleavage site, probably making contacts with N-4 and N-5 nucleotides of the pretRNA 5'-leader; Thermotoga maritima [Reiter 2012]
- evolution (Dictyostelium discoideum nuclear RNase P is a ribonucleoprotein complex that displays similarities with its counterparts from higher eukaryotes such as the human enzyme, but at the same time it retains distinctive characteristics); Dictyostelium discoideum [Stamatopoulou 2010]
- evolution (comparison of nuclear, mitochondrial, and plastidic RPPs, overview); Ostreococcus tauri [Lai 2011]
- evolution (evolutionary history of PRORP, overview); Arabidopsis thaliana [Gobert 2010]
- evolution (identification in select archaea of an unusual archetype of the RNase P RNA); Pyrobaculum sp. [McClain 2010b]
- evolution (in the evolved, modern RNase P enzymes, the RNA depends on protein to fulfill its cellular function. This RNA-based form of RNase P is found in all domains of life, but there is an apparent trend from RNA to protein predominance in the overall composition and functioning of these ribonucleoproteins from bacteria to eukarya. RNase P of the former is built from a catalytically proficient RNA and a single small protein only. RNase P RNA of Archaea is a less-efficient catalyst in vitro and associates with five proteins, none of which is related to the bacterial protein. Another entirely different form of RNase P, i.e. proteinaceous RNase P, apparently not containing RNA, is initially observed in the organelles of different eukarya, e.g. humans, and also in Trypanosoma brucei. The genomes of trypanosomatids lack evidence for genes related to RNA-based RNase P, but they encode two homologues of human and plant PRORP genes. Also in plants, all cellular tRNA 5' end maturation appears to be exclusively protein dependent); Trypanosoma brucei [Taschner 2012]
- evolution (the RNase P RNA seems to have been subject to gene duplication, selection and divergence to generate two new catalytic RNPs, RNase MRP and MRP-TERT, which perform different functions encompassing cell cycle control and stem cell biology. From archaeal RNase P to bacterial RNase P the protein complexitity in prokaryotic protein cofactors RNPs increases. Comparison to eukaryal RNase Ps. Diversification via RNAs); Mus musculus, Escherichia coli, Homo sapiens, Saccharomyces cerevisiae, Methanothermobacter thermautotrophicus, Pyrococcus furiosus, Saccharolobus solfataricus, Mycoplasmopsis fermentans, [Candida] glabrata [Jarrous 2010]
- evolution (the enzyme is conserved in all domains of life. The composition of RNase P varies from bacteria to archaea and eukarya, evolutionary enzyme spread, overview); Bacillus subtilis, Homo sapiens, Saccharomyces cerevisiae, Thermotoga maritima, Arabidopsis thaliana [Howard 2013]
- evolution (the enzyme is conserved in all domains of life. The composition of RNase P varies from bacteria to archaea and eukarya, evolutionary enzyme spread, overview. The chloroplast and mitochondrial genomes of Ostreococcus tauri encode distinct individual RNase P RNA genes and the nucleus encodes both a bacterial-like RNase P protein component, and a proteinaceous RNase P enzyme); Ostreococcus tauri [Howard 2013]
- evolution (the enzyme is conserved in all domains of life. The composition of RNase P varies from bacteria to archaea and eukarya, evolutionary enzyme spread, overview. The protozoan Trypanosoma brucei harbors 2 PRORP isoforms, both of which have 5' pre-tRNA processing activity in vitro. One isoform (PRORP1) localizes to the nucleus and the second (PRORP2) to the mitochondrion); Trypanosoma brucei [Howard 2013]
- evolution (two architectural subtypes of bacterial P RNAs, the phylogenetically prevailing ancestral type A represented by Escherichia coli P RNA, and Bacillus type B essentially confined to the low G + C Gram-positive bacteria, the prototype being Bacillus subtilis P RNA); Bacillus subtilis, Escherichia coli [Goessringer 2012]
- evolution Yeast RNase P has lost RNA elements that serve as structural braces in its bacterial and, by inference, archaeal counterparts, but has gained proteins Pop1, Pop6, Pop7 and Pop8 that are not found in archaea; Saccharomyces cerevisiae [Perederina 2018]
- malfunction (absence of the enzyme in mutant rnpA49 rph-1 strain results in accumulation of unprocessed large tRNA transcripts and a 4fold decrease in mature species); Escherichia coli [Agrawal 2015]
- malfunction (deletion of the S-domain reduces the activity rate, changes the Mg2+ requirement, and has a significant impact on the kinetic of cleavage for substrates carrying C-1/G+73. Substitutions in the truncated mutant, e.g. at pposition 248, can partly compensate for the absence of the S-domain, overview); Escherichia coli [Wu 2012]
- malfunction (downregulation results in impaired tRNA biogenesis in both organelles and the nucleus); Chlamydomonas reinhardtii [Bonnard 2016]
- malfunction (genetic alterations in either the RNA or protein subunit impair enzyme activity in vitro. A structural mutation in the RNase P protein (temperature-sensitive mutant ts241) affects the RNase P RNA level in vivo); Escherichia coli [McClain 2010a]
- malfunction (in a strain carrying the rnpA49 allele, encoding temperature sensitive RNase P, thermal inactivation of RNase P leads to ca. 60% reduction in relative quantities of the mature tRNA, although there is no change the relative quantities of the primary transcripts. Inactivation of both RNase P and RNase E leads to disappearance of the majority of the heterogeneous pre-tRNA precursor species except for the species containing the intact 5'-end and a processed 3'-end. In the absence of RNase P (both rnpA49 and rnpA49 rne-1) ca. 77% (36/49) of the transcripts have immature 3' termini containing 1-3 nt downstream of the CCA); Escherichia coli [Mohanty 2010]
- malfunction (in both deletion mutants Rpp20(16-140) and Rpp20(35-140) the global thermodynamics of the interaction with Rpp25 is seemingly unaffected. Thermodynamic signature of the association is also fully preserved between the Rpp25(25-170) mutant and all available versions of Rpp20. Regions within the mutants Rpp20(35-140) and Rpp25(25-170) are sufficient for mutual interaction, thus this recognition can be mediated largely, if not exclusively, by the Alba-type core domains); Homo sapiens [Hands-Taylor 2010]
- malfunction (in both plastids and mitochondria, the effects of PRORP1 knock-down on the processing of individual tRNA species are highly variable. While a few tRNAs are severely affected, many others show little or no changes in accumulation of the mature tRNA. The drastic reduction in the levels of mature plastid tRNA-Phe(GAA) and tRNA-Arg(ACG) suggests that these two tRNA species limit plastid gene expression in the PRORP1 mutants and, hence, are causally responsible for the mutant phenotype); Arabidopsis thaliana [Zhou 2015]
- malfunction (inactivation of RNase P results in decreased transcription of several non-coding RNAs in a cell cycle-dependent fashion); Homo sapiens [Lai 2010a]
- malfunction (mutant M1-C2 is catalytically inactive); synthetic construct [Bai 2010]
- malfunction (mutations in the RNR motif of P protein alter the affinity of PRNA for P protein, and of RNase P for pre-tRNAAsp, overview); Bacillus subtilis [Koutmou 2011]
- metabolism (the enzyme is involved in maturation of the 5'-end of tRNA); Pyrococcus horikoshii [Gao 2017]
- physiological function (Bacillus subtilis RNase P, composed of a catalytically active RNA, PRNA, and a small protein, the P protein, subunit, catalyzes the 5' end maturation of precursor tRNAs. Inner-sphere coordination of divalent metal ions to PRNA is essential for catalytic activity, but not for the formation of the RNase P/pre-tRNA complex. Previous studies have demonstrated that this RNase P/pre-tRNA complex undergoes an essential conformational change before the cleavage step. The RNase P/pre-tRNA conformer is stabilized by a high affinity divalent cation capable of inner-sphere coordination, such as Ca2+ or Mg2+. A second, lower affinity Mg2+ activates cleavage catalyzed by RNase P. Conformational changes and structural analysis, overview); Bacillus subtilis [Hsieh 2010]
- physiological function (Ignicoccus hospitalis is the host of Nanoarchaeum equitans, who has no RNase P and is dependent on its host RNase P activity for transfer of metabolites, energy and amino acids); Ignicoccus hospitalis [Lundblad 2010]
- physiological function (RNase P catalyzes 5'-maturation of tRNAs. Recombinant Ostreococcus tauri RPP can functionally reconstitute with bacterial RNase P RNAs but not with Ostreococcus tauri organellar RPRs, despite the latter's presumed bacterial origin); Ostreococcus tauri [Lai 2011]
- physiological function (RNase P is a catalytic ribonucleoprotein primarily involved in tRNA biogenesis. Insights into the role of protein cofactors RPPs in substrate recognition and cleavage-site selection. Cleavage of various model hairpin loop substrates in the presence of archaeal RPPs); Pyrococcus furiosus [Sinapah 2011]
- physiological function (RNase P is a ubiquitous and essential endoribonuclease. It is a catalytic ribonucleoprotein complex that employs an RNA catalyst and Mg2+ ions to cleave precursor RNAs (pre-RNAs) and generate the 5' termini of mature RNAs such as tRNA, 4.5S RNA, tmRNA, and other cellular RNAs); Pyrobaculum sp. [McClain 2010b]
- physiological function (RNase P is an essential endoribonuclease processing the 59 leader of pre-tRNAs. Compared to bacterial RNase P, which contains a single small protein subunit and a large catalytic RNA subunit, eukaryotic nuclear RNase P is more complex, containing nine proteins and an RNA subunit in Saccharomyces cerevisiae. Nuclear RNase P has been shown to possess unique RNA binding capabilities, molecular recognition of nuclear RNase P, overview. Multiple interactions are required for high affinity binding); Saccharomyces cerevisiae [Marvin 2011a]
- physiological function (RNase P is an essential endoribonuclease that catalyzes the cleavage of the 59 leader of pre-tRNAs. In addition, a growing number of non-tRNA substrates are identified in various organisms. RNase P varies in composition, as bacterial RNase P contains a catalytic RNA core and one protein subunit, while eukaryotic nuclear RNase P retains the catalytic RNA but has at least nine protein subunits. The additional eukaryotic protein subunits most likely provide additional functionality to RNase P, with one possibility being additional RNA recognition capabilities); Saccharomyces cerevisiae [Marvin 2011b]

Enzyme: EC 3.1.26.5: ribonuclease P.

References:
[Puttaraju 1995] Puttaraju, M.; Beebe, J.A.; Niranjanakumari, S.; Been, M.D.; Fierke, C.A. Generation and characterization of circular Bacillus subtilis RNase P RNA; activation by RNase P protein (1995), Nucleic Acids Symp. Ser., 33, 92-94.
[Jayanthi 1992] Jayanthi, G.P.; van Tuyle, G.C. Characterization of ribonuclease P isolated from rat liver cytosol (1992), Arch. Biochem. Biophys., 296, 264-270.
[Fingerhut 1998] Fingerhut, C.; Schoen, A. Sequence and functional characterization of RNase P RNA from the chl alb containing cyanobacterium Prochlorothrix hollandica (1998), FEBS Lett., 428, 161-164.
[Xiao 2002] Xiao, S.; Scott, F.; Fierke, C.A.; Engelke, D.R. Eukaryotic ribonuclease P: a plurality of ribonucleoprotein enzymes (2002), Annu. Rev. Biochem., 71, 165-189.
[Andrews 2001] Andrews, A.J.; Hall, T.A.; Brown, J.W. Characterization of RNase P holoenzymes from Methanococcus jannaschii and Methanothermobacter thermoautotrophicus (2001), Biol. Chem., 382, 1171-1177.
[Ando 2002] Ando, T.; Tanaka, T.; Hori, Y.; Kikuchi, Y. Kinetics of hyperprocessing reaction of human tyrosine tRNA by ribonuclease P ribozyme from Escherichia coli (2002), Biosci. Biotechnol. Biochem., 66, 1967-1971.
[Ando 2003] Ando, T.; Tanaka, T.; Kikuchi, Y. Comparative analyses of hairpin substrate recognition by Escherichia coli and Bacillus subtilis ribonuclease P ribozymes (2003), Biosci. Biotechnol. Biochem., 67, 1825-1827.
[Xiao 2001] Xiao, S.; Houser-Scott, F.; Engelke, D.R. Eukaryotic ribonuclease P: increased complexity to cope with the nuclear pre-tRNA pathway (2001), J. Cell. Physiol., 187, 11-20.
[Paul 2001a] Paul, R.; Lazarev, D.; Altman, S. Characterization of RNase P from Thermotoga maritima (2001), Nucleic Acids Res., 29, 880-885.
[Thomas 2000a] Thomas, B.C.; Li, X.; Gegenheimer, P. Chloroplast ribonuclease P does not utilize the ribozyme-type pre-tRNA cleavage mechanism (2000), RNA, 6, 545-553.
[Xiao 2005] Xiao, S.; Day-Storms, J.J.; Srisawat, C.; Fierke, C.A.; Engelke, D.R. Characterization of conserved sequence elements in eukaryotic RNase P RNA reveals roles in holoenzyme assembly and tRNA processing (2005), RNA, 11, 885-896.
[Toumpeki 2008] Toumpeki, C.; Vourekas, A.; Kalavrizioti, D.; Stamatopoulou, V.; Drainas, D. Activation of Bacterial Ribonuclease P by Macrolides (2008), Biochemistry, 47, 4112 - 4118.
[Tsai 2006] Tsai, H.Y.; Pulukkunat, D.K.; Woznick, W.K.; Gopalan, V. Functional reconstitution and characterization of Pyrococcus furiosus RNase P (2006), Proc. Natl. Acad. Sci. USA, 103, 16147-16152.
[Hsieh 2009a] Hsieh, J.; Walker, S.C.; Fierke, C.A.; Engelke, D.R. Pre-tRNA turnover catalyzed by the yeast nuclear RNase P holoenzyme is limited by product release (2009), RNA, 15, 224-234.
[Lai 2010a] Lai, L.B.; Vioque, A.; Kirsebom, L.A.; Gopalan, V. Unexpected diversity of RNase P, an ancient tRNA processing enzyme: challenges and prospects (2010), FEBS Lett., 584, 287-296.
[McClain 2010a] McClain, W.H.; Lai, L.B.; Gopalan, V. Trials, travails and triumphs: an account of RNA catalysis in RNase P (2010), J. Mol. Biol., 397, 627-646.
[Lundblad 2010] Lundblad, E.W.; Altman, S. Inhibition of gene expression by RNase P (2010), New Biotechnol., 27, 212-221.
[Hands-Taylor 2010] Hands-Taylor, K.L.; Martino, L.; Tata, R.; Babon, J.J.; Bui, T.T.; Drake, A.F.; Beavil, R.L.; Pruijn, G.J.; Brown, P.R.; Conte, M.R. Heterodimerization of the human RNase P/MRP subunits Rpp20 and Rpp25 is a prerequisite for interaction with the P3 arm of RNase MRP RNA (2010), Nucleic Acids Res., 38, 4052-4066.
[Mohanty 2010] Mohanty, B.K.; Kushner, S.R. Processing of the Escherichia coli leuX tRNA transcript, encoding tRNA(Leu5), requires either the 3-->5 exoribonuclease polynucleotide phosphorylase or RNase P to remove the Rho-independent transcription terminator (2010), Nucleic Acids Res., 38, 597-607.
[Bai 2010] Bai, Y.; Li, H.; Vu, G.P.; Gong, H.; Umamoto, S.; Zhou, T.; Lu, S.; Liu, F. Salmonella-mediated delivery of RNase P-based ribozymes for inhibition of viral gene expression and replication in human cells (2010), Proc. Natl. Acad. Sci. USA, 107, 7269-7274.
[Stamatopoulou 2010] Stamatopoulou, V.; Toumpeki, C.; Tzakos, A.; Vourekas, A.; Drainas, D. Domain architecture of the DRpp29 protein and its interaction with the RNA subunit of Dictyostelium discoideum RNase P (2010), Biochemistry, 49, 10714-10727.
[Hara 2011] Hara, T.; Terada, A.; Yamaguchi, H.; Nakashima, T.; Kakuta, Y.; Kimura, M. The contribution of peripheral stem-loops to the catalytic activity of archaeal RNase P RNA from Pyrococcus horikoshii OT3 (2011), Biosci. Biotechnol. Biochem., 75, 816-819.
[Hsieh 2010] Hsieh, J.; Koutmou, K.S.; Rueda, D.; Koutmos, M.; Walter, N.G.; Fierke, C.A. A divalent cation stabilizes the active conformation of the B. subtilis RNase P x pre-tRNA complex: a role for an inner-sphere metal ion in RNase P (2010), J. Mol. Biol., 400, 38-51.
[Lai 2011] Lai, L.B.; Bernal-Bayard, P.; Mohannath, G.; Lai, S.M.; Gopalan, V.; Vioque, A. A functional RNase P protein subunit of bacterial origin in some eukaryotes (2011), Mol. Genet. Genomics, 286, 359-369.
[Gobert 2010] Gobert, A.; Gutmann, B.; Taschner, A.; Goessringer, M.; Holzmann, J.; Hartmann, R.K.; Rossmanith, W.; Giege, P. A single Arabidopsis organellar protein has RNase P activity (2010), Nat. Struct. Mol. Biol., 17, 740-744.
[Jarrous 2010] Jarrous, N.; Gopalan, V. Archaeal/eukaryal RNase P: subunits, functions and RNA diversification (2010), Nucleic Acids Res., 38, 7885-7894.
[Sinapah 2011] Sinapah, S.; Wu, S.; Chen, Y.; Pettersson, B.M.; Gopalan, V.; Kirsebom, L.A. Cleavage of model substrates by archaeal RNase P: role of protein cofactors in cleavage-site selection (2011), Nucleic Acids Res., 39, 1105-1116.
[Reiner 2011] Reiner, R.; Alfiya-Mor, N.; Berrebi-Demma, M.; Wesolowski, D.; Altman, S.; Jarrous, N. RNA binding properties of conserved protein subunits of human RNase P (2011), Nucleic Acids Res., 39, 5704-5714.
[McClain 2010b] McClain, W. Discovery of a mini-RNase P in archaea (2010), Proc. Natl. Acad. Sci. USA, 107, 22371-22372.
[Kazantsev 2011] Kazantsev, A.V.; Rambo, R.P.; Karimpour, S.; Santalucia, J.; Tainer, J.A.; Pace, N.R. Solution structure of RNase P RNA (2011), RNA, 17, 1159-1171.
[Koutmou 2011] Koutmou, K.S.; Day-Storms, J.J.; Fierke, C.A. The RNR motif of B. subtilis RNase P protein interacts with both PRNA and pre-tRNA to stabilize an active conformer (2011), RNA, 17, 1225-1235.
[Marvin 2011a] Marvin, M.C.; Walker, S.C.; Fierke, C.A.; Engelke, D.R. Binding and cleavage of unstructured RNA by nuclear RNase P (2011), RNA, 17, 1429-1440.
[Marvin 2011b] Marvin, M.C.; Clauder-Muenster, S.; Walker, S.C.; Sarkeshik, A.; Yates, J.R.; Steinmetz, L.M.; Engelke, D.R. Accumulation of noncoding RNA due to an RNase P defect in Saccharomyces cerevisiae (2011), RNA, 17, 1441-1450.
[Cho 2010] Cho, I.M.; Lai, L.B.; Susanti, D.; Mukhopadhyay, B.; Gopalan, V. Ribosomal protein L7Ae is a subunit of archaeal RNase P (2010), Proc. Natl. Acad. Sci. USA, 107, 14573-14578.
[Ishihara 2012] Ishihara, M.; Nishimoto, E.; Yamashita, S.; Kakuta, Y.; Kimura, M. A distinct binding mode of archaeal ribonuclease P proteins to RNA (2012), Biosci. Biotechnol. Biochem., 76, 2335-2337.
[Taschner 2012] Taschner, A.; Weber, C.; Buzet, A.; Hartmann, R.K.; Hartig, A.; Rossmanith, W. Nuclear RNase P of Trypanosoma brucei: a single protein in place of the multicomponent RNA-protein complex (2012), Cell Rep., 2, 19-25.
[Yandek 2013] Yandek, L.E.; Lin, H.C.; Harris, M.E. Alternative substrate kinetics of Escherichia coli ribonuclease P: determination of relative rate constants by internal competition (2013), J. Biol. Chem., 288, 8342-8354.
[Wu 2012] Wu, S.; Kikovska, E.; Lindell, M.; Kirsebom, L.A. Cleavage mediated by the catalytic domain of bacterial RNase P RNA (2012), J. Mol. Biol., 422, 204-214.
[Singh 2013] Singh, A.; Chand, D.; Pattanayak, D. Purification and characterization of potato ribonuclease P (2013), J. Plant Biochem. Biotechnol., 22, 425-433.
[Bai 2012] Bai, Y.; Sunkara, N.; Liu, F. Targeting mRNAs by engineered sequence-specific RNase P ribozymes (2012), Methods Mol. Biol., 848, 357-368.
[Goessringer 2012] Goessringer, M.; Helmecke, D.; Hartmann, R.K. Characterization of RNase P RNA activity (2012), Methods Mol. Biol., 848, 61-72.
[Gobert 2013] Gobert, A.; Pinker, F.; Fuchsbauer, O.; Gutmann, B.; Boutin, R.; Roblin, P.; Sauter, C.; Giege, P. Structural insights into protein-only RNase P complexed with tRNA (2013), Nat. Commun., 4, 1353-1360.
[Reiter 2012] Reiter, N.J.; Osterman, A.K.; Mondragon, A. The bacterial ribonuclease P holoenzyme requires specific, conserved residues for efficient catalysis and substrate positioning (2012), Nucleic Acids Res., 40, 10384-10393.
[Krehan 2012] Krehan, M.; Heubeck, C.; Menzel, N.; Seibel, P.; Schoen, A. RNase MRP RNA and RNase P activity in plants are associated with a Pop1p containing complex (2012), Nucleic Acids Res., 40, 7956-7966.
[Agrawal 2015] Agrawal, A.; Mohanty, B.K.; Kushner, S.R. Processing of the seven valine tRNAs in Escherichia coli involves novel features of RNase P (2015), Nucleic Acids Res., 42, 11166-11179.
[Turrini 2012] Turrini, P.C.; Loveland, J.L.; Dorit, R.L. By any other name: heterologous replacement of the Escherichia coli RNase P protein subunit has in vivo fitness consequences (2012), PLoS ONE, 7, e32456.
[Howard 2013] Howard, M.J.; Liu, X.; Lim, W.H.; Klemm, B.P.; Fierke, C.A.; Koutmos, M.; Engelke, D.R. RNase P enzymes: divergent scaffolds for a conserved biological reaction (2013), RNA Biol., 10, 909-914.
[Zwieb 2011] Zwieb, C.; Nakao, Y.; Nakashima, T.; Takagi, H.; Goda, S.; Andersen, E.; Kakuta, Y.; Kimura, M. Structural modeling of RNase P RNA of the hyperthermophilic archaeon Pyrococcus horikoshii OT3 (2011), Biochem. Biophys. Res. Commun., 414, 517-522 .
[Gao 2017] Gao, X.; Oshima, K.; Ueda, T.; Nakashima, T.; Kimura, M. A three-dimensional model of RNase P in the hyperthermophilic archaeon Pyrococcus horikoshii OT3 (2017), Biochem. Biophys. Res. Commun., 493, 1063-1068 .
[Paul 2001b] Paul, R.; Lazarevand, D.; Altman, S. Characterization of RNase P from Thermotoga maritima (2001), Nucleic Acids Res., 29, 880-885 .
[Howard 2015] Howard, M.J.; Klemm, B.P.; Fierke, C.A. Mechanistic Studies Reveal Similar Catalytic Strategies for Phosphodiester Bond Hydrolysis by Protein-only and RNA-dependent Ribonuclease P (2015), J. Biol. Chem., 290, 13454-13464 .
[Perederina 2018] Perederina, A.; Berezin, I.; Krasilnikov, A.S. In vitro reconstitution and analysis of eukaryotic RNase P RNPs (2018), Nucleic Acids Res., 46, 6857-6868 .
[Bonnard 2016] Bonnard, G.; Gobert, A.; Arrive, M.; Pinker, F.; Salinas-Giege, T.; Giege, P. Transfer RNA maturation in Chlamydomonas mitochondria, chloroplast and the nucleus by a single RNase P protein (2016), Plant J., 87, 270-280 .
[Zhou 2015] Zhou, W.; Karcher, D.; Fischer, A.; Maximova, E.; Walther, D.; Bock, R. Multiple RNA processing defects and impaired chloroplast function in plants deficient in the organellar protein-only RNase P enzyme (2015), PLoS ONE, 10, e0120533 .
[Madrigal-Carrillo 2019] Madrigal-Carrillo, E.A.; Diaz-Tufinio, C.A.; Santamaria-Suarez, H.A.; Arciniega, M.; Torres-Larios, A. A screening platform to monitor RNA processing and protein-RNA interactions in ribonuclease P uncovers a small molecule inhibitor (2019), Nucleic Acids Res., 47, 6425-6438.